Reaction: NADH (MNXM10) + 3-oxo-(7Z)-tetradecenoyl-CoA (MNXM1102108) + H(+) (MNXM1) = Cis-(3S)-hydroxytetradec-7-enoyl-CoA (MNXM731308) + NAD(+) (MNXM8)
Mass and charge balanced.
Compounds:
- NADH (MNXM10; chebi:57945), C21H27N7O14P2, charge -2, SMILES NC(=O)C1=CN([C@@H]2O[C@H](COP(=O)([O-])OP(=O)([O-])OC[C@H]3O[C@@H](N4C=NC5=C4N=CN=C5N)[C@H](O)[C@@H]3O)[C@@H](O)[C@H]2O)C=CC1
- 3-oxo-(7Z)-tetradecenoyl-CoA (MNXM1102108; chebi:232679), C35H54N7O18P3S, charge -4, SMILES CCCCCC/C=C\CCCC(=O)CC(=O)SCCNC(=O)CCNC(=O)[C@H](O)C(C)(C)COP(=O)([O-])OP(=O)([O-])OC[C@H]1O[C@@H](N2C=NC3=C2N=CN=C3N)[C@H](O)[C@@H]1OP(=O)([O-])[O-]
- H(+) (MNXM1; mnx:PROTON), H, charge 1, SMILES [H+]
- Cis-(3S)-hydroxytetradec-7-enoyl-CoA (MNXM731308; biggM:CE1102), C35H56N7O18P3S, charge -4, SMILES CCCCCC/C=C\CCCC(O)CC(=O)SCCNC(=O)CCNC(=O)C(O)C(C)(C)COP(=O)([O-])OP(=O)([O-])OCC1O[C@H](N2C=NC3=C2N=CN=C3N)C(O)C1OP(=O)([O-])[O-]
- NAD(+) (MNXM8; chebi:57540), C21H26N7O14P2, charge -1, SMILES NC(=O)C1=CC=C[N+]([C@@H]2O[C@H](COP(=O)([O-])OP(=O)([O-])OC[C@H]3O[C@@H](N4C=NC5=C4N=CN=C5N)[C@H](O)[C@@H]3O)[C@@H](O)[C@H]2O)=C1

The same reaction in each source database:
- BiGG: H+ + Nicotinamide adenine dinucleotide - reduced + 3-oxomyrist-7-enoyl-CoA = Nicotinamide adenine dinucleotide + Cis-(3S)-hydroxytetradec-7-enoyl-CoA

Names: RE2909

Source identifiers: BiGG RE2909C
MetaNetX MNXR103758
